Pathway figure: Working model pooling present and previous disrupting events identified after a sleeve gastrectomy in LA‐unresponsive patients
Paper: Fat taste sensitivity in women with obesity: transcriptomic analysis of fungiform papillae before and after bariatric surgery. Arnaud Bernard, et al. Obesity (Silver Spring). 2025 Jun 22;33(8). PMC12304824, F5
Possible Homo sapiens genes, matched automatically to the figure's text: CRP

Caption: Working model pooling present and previous disrupting events identified after a sleeve gastrectomy in LA‐unresponsive patients. 1) The downregulation of TRPM5 gene expression, by reducing taste bud cell depolarization [39], impairs the taste signal. 2) FP also overexpress genes implicated in the inflammatory process (BRD2, CCN2, CEACAM6, CXCL9, END1, and LRRFIP1). This proinflammatory status, corroborated by high CRP and fibrinogen levels, is strengthened by an oral bacterial signature rich in genera Fusobacterium and Pseudomonas, previously found in these patients [10]. The functional impact of inflammation should be a reduction of FP number [13]. 3) This phenomenon is amplified by the apoptotic activity of BRD2, KLF6, and SLC39A7 genes. Taken together, these events result in a reduction of lipid detection efficiency. 4) By promoting tryptophan (Trp) catabolism along the kynurenine pathway, inflammation also produces excitotoxic metabolites known to disrupt receptors involved in the taste signal transfer to the brain. Consistent with this event, orosensory detection of fat was found to be inversely correlated with kynurenine levels in this cohort [44]. 5) The physiological consequence of these metabolic and environmental changes is a reduced efficiency of the lipid detection system and, consequently, a diminished lipid signal reaching the brain. CRP, C‐reactive protein; FP, fungiform papillae; LCFA, long‐chain fatty acid. [Color figure can be viewed at wileyonlinelibrary.com]
